Organism: Rosa chinensis (China rose)

Member: Caffeic acid 3-O-methyltransferase, gene COMT1, UniProt Q8GU25, EC 2.1.1.68
  (E)-caffeate + S-adenosyl-L-methionine = (E)-ferulate + S-adenosyl-L-homocysteine + H(+) [RHEA:20225]
  Function: Catalyzes the conversion of caffeic acid to ferulic acid and of 5-hydroxyferulic acid to sinapic acid. The resulting products may subsequently be converted to the corresponding alcohols that are incorporated into lignins.

Pathway: phenylpropanoid biosynthesis (aromatic compound metabolism) in Rosa chinensis (China rose).
